Organism: Homo sapiens
Source: CORUM
Purification: cosedimentation through density gradient
Reference: PMID 11713266

Subunits (8):
- SNRPD3 (small nuclear ribonucleoprotein D3 polypeptide): Small nuclear ribonucleoprotein Sm D3
- SNRPD2 (small nuclear ribonucleoprotein D2 polypeptide): Small nuclear ribonucleoprotein Sm D2
- SNRPE (small nuclear ribonucleoprotein polypeptide E): Small nuclear ribonucleoprotein E
- SNRPF (small nuclear ribonucleoprotein polypeptide F): Small nuclear ribonucleoprotein F
- SNRPB (small nuclear ribonucleoprotein polypeptides B and B1): Small nuclear ribonucleoprotein-associated proteins B and B'
- SNRPG (small nuclear ribonucleoprotein polypeptide G): Small nuclear ribonucleoprotein G
- SNRPD1 (small nuclear ribonucleoprotein D1 polypeptide): Small nuclear ribonucleoprotein Sm D1
- CLNS1A (chloride nucleotide-sensitive channel 1A): Methylosome subunit pICln

Complex: 6S methyltransferase and RG-containing Sm proteins complex
snRNPs, integral components of the pre-mRNA splicing machinery, consist of seven Sm proteins which assemble in the cytoplasm as a ring structure on the snRNAs U1, U2, U4, and U5. The survival motor neuron (SMN) protein, the spinal muscular atrophy disease gene product, is crucial for snRNP core particle assembly in vivo. Results indicate that methylation of Sm proteins by the methylosome directs Sm proteins to the SMN complex for assembly into snRNP core particles and suggest that the methylosome can regulate snRNP assembly.
Functions: cytoplasm; RNA splicing
